Organism: Schizosaccharomyces pombe 972h-

Components:
vps35 (Vacuolar protein sorting-associated protein 35, UniProt O74552)
vps26 (Vacuolar protein sorting-associated protein 26, UniProt Q10243)
vps5 (Vacuolar protein sorting-associated protein vps5, UniProt Q9C0U7)
vps17 (Vacuolar protein sorting-associated protein 17, UniProt Q9URW7)
vps29 (Vacuolar protein sorting-associated protein 29, UniProt Q9UTI5)

Evidence: biological system reconstruction evidence based on inference from background scientific knowledge used in manual assertion (ECO:0005547)
References: PMID 28757549, PMID 16622069

Complex: Retromer complex
Complex Portal accession: CPX-26687

A coat complex that mediates the recycling of transmembrane proteins from endosomes to the trans-Golgi network. Functions in endosomal membrane protein sorting and transport for endosome-to-Golgi retrieval. Involved in the retrieval of a vacuolar protein sorting vps10 (O42930) protein, from endosome for retrograde transport to the trans-Golgi network.

Properties: vps26-vps35-vps29 form a cargo sorting trimer on the endosomal membrane often referred to as cargo selective complex (CSC). vps5 and vps17 form a sorting nexin dimer. vps5 and vps17 are SNX proteins containing Bin-Amphysin-Rvs (BAR) domains for inducing membrane curvature during cargo sorting, and phox homology (PX) domains that anchor them to the endosomal membranes via strong interaction between the PX domains and the phosphatidylinositide-3-phosphates of the membrane.

Gene Ontology: endocytic recycling (GO:0032456); endomembrane system (GO:0012505); retromer complex (GO:0030904); retrograde transport, endosome to Golgi (GO:0042147)